MNXR197982: L-iditol 2-dehydrogenase

Reaction: D-arabinitol + NAD(+) = NADH + D-ribulose + H(+)
Mass and charge balanced.
Compounds:
- D-arabinitol (MNXM1018; chebi:18333), C5H12O5, charge 0, SMILES OC[C@@H](O)C(O)[C@H](O)CO
- NAD(+) (MNXM8; chebi:57540), C21H26N7O14P2, charge -1, SMILES NC(=O)C1=CC=C[N+]([C@@H]2O[C@H](COP(=O)([O-])OP(=O)([O-])OC[C@H]3O[C@@H](N4C=NC5=C4N=CN=C5N)[C@H](O)[C@@H]3O)[C@@H](O)[C@H]2O)=C1
- NADH (MNXM10; chebi:57945), C21H27N7O14P2, charge -2, SMILES NC(=O)C1=CN([C@@H]2O[C@H](COP(=O)([O-])OP(=O)([O-])OC[C@H]3O[C@@H](N4C=NC5=C4N=CN=C5N)[C@H](O)[C@@H]3O)[C@@H](O)[C@H]2O)C=CC1
- D-ribulose (MNXM1371690; chebi:17173), C5H10O5, charge 0, SMILES O=C(CO)[C@H](O)[C@H](O)CO
- H(+) (MNXM1; mnx:PROTON), H, charge 1, SMILES [H+]
EC numbers: 1.1.1.14 (L-iditol 2-dehydrogenase); 1.1.1.250 (D-arabinitol 2-dehydrogenase)

The same reaction in each source database:
- MetaCyc 1.1.1.250-RXN: NAD+ + D-arabinitol <=> D-ribulose + H+ + NADH
- Rhea 17389: D-arabinitol + NAD(+) = D-ribulose + NADH + H(+)
- SABIO-RK 9053: NAD+ + D-Arabitol = NADH + H+ + D-Ribulose
